Ibuprofen: biotransformation pathway (enviPath, EAWAG-BBD)

Ibuprofen is the third highest consumed drug in the world and has analgesic, antipyretic, and anti-inflammatory properties in the body ([http://www.ncbi.nlm.nih.gov/pubmed/16204529|Murdoc and Hays, 2005]). [http://www.ncbi.nlm.nih.gov/pubmed/11944670|Kolpin et al. (2002)] found ibuprofen in about 10% of US streams studied. Sphingomonas sp. strain Ibu-2 can use ibuprofen as the sole source of carbon and energy. Isobutylcatechol and the two metabolites following it below were detected, suggesting that the propanoate side chain was removed prior to ring cleavage ([http://www.ncbi.nlm.nih.gov/pubmed/16204529|Murdoc and Hays, 2005]). Further work determined that five genes, ipfABDFE, participate in ibuprofen catabolism. The degradation pathway starts by transferring Coenzyme A onto ibuprofen with the help of ATP. A dixoygenase forms cis-1,2-diol-2-hydroibuprofen-CoA. A thiolase then forms isobutylcatechol and propanoyl-CoA. This is the first report of a thiolase rather than a dehydrogenase forming such a catechol from a di- or monohydrodiol. Meta-cleavage of the isobutylcatechol produces 5-formyl-2-hydroxy-7-methylocta-2,4-dienoic acid, which then forms 2-hydroxy-5-isobutylhexa-2,4-dienedioic acid ([http://www.ncbi.nlm.nih.gov/pubmed/19245937|Kagle et al., 2009]).